NAD(+) biosynthesis in Methylorubrum extorquens (strain CM4 / NCIMB 13688) (Methylobacterium extorquens)

Class: Cofactor biosynthesis

Sub-pathway: deamido-NAD(+) from nicotinate D-ribonucleotide
Step 1 of 1: Probable nicotinate-nucleotide adenylyltransferase, gene nadD (Mchl_3095), UniProt B7KS48, EC 2.7.7.18
  nicotinate beta-D-ribonucleotide + ATP + H(+) = deamido-NAD(+) + diphosphate [RHEA:22860]
  Evidence for the pathway: by sequence model
